Pathway figure: Non‐canonical AUX/IAA protein IAA33 competes with canonical AUX/IAA repressor IAA5 to negatively regulate auxin signaling
Paper: Non‐canonical AUX/IAA protein IAA33 competes with canonical AUX/IAA repressor IAA5 to negatively regulate auxin signaling. Bingsheng Lv, et al. EMBO J. 2020 Jan 2;39(1):e101515. PMC6939196, F8

Caption: When the auxin level is low, the IAA33 protein is degraded by a 26S proteasome‐dependent mechanism, which leads to a low level of IAA33 protein, and most of the ARFs are inhibited by IAA5 and other canonical AUX/IAA proteins. When the auxin level increases, auxin induces the phosphorylation activity of MPK14, which then phosphorylated IAA33 to lead to accumulation of IAA33; meanwhile, canonical AUX/IAA proteins are degraded through 26S proteasome‐dependent pathway. The interaction of IAA5 with repressor ARFs is competed by increased IAA33 proteins; meanwhile, activator ARFs were also de‐repressed because of the degradation of canonical AUX/IAA proteins. Therefore, the overall auxin effect on auxin‐mediated gene expression is the combinatorial result of multiple levels of regulation. The pink ARFs mean repressor ARFs, and brown ARFs represent activator ARFs. The blue IAAs represent canonical AUX/IAA proteins.
